cholesteryl 3-beta-D-galactoside (cpd39734) in ModelSEED biochemistry

formula C33H56O6, charge 0; SMILES CC(C)CCC[C@@H](C)[C@H]1CC[C@H]2[C@@H]3CC=C4C[C@@H](O[C@@H]5O[C@H](CO)[C@H](O)[C@H](O)[C@H]5O)CC[C@]4(C)[C@H]3CC[C@]12C; InChIKey FSMCJUNYLQOAIM-YQDUOBHUSA-N

Synonyms: beta-D-galactosylcholesterol; cholesteryl galactoside

ChEBI 189066

Formed in:
- Cholesterol + Cerebroside <=> cholesteryl 3-beta-D-galactoside + an N-acylsphing-4-enine (rxn56883)
- Cholesterol + 1-(beta-D-galactosyl)-N-dodecanoylsphing-4-enine <=> cholesteryl 3-beta-D-galactoside + N-dodecanoylsphing-4-enine (rxn56888)